# Lysine regulon

Organism: Lactobacillus acidophilus NCFM
Source: RegPrecise 3
Regulator type: RNA regulatory element
Size: 9 genes in 2 operons
Method: comparative genomics reconstruction; positions are relative to the first gene's start codon

Regulated operons:
Operon lysX-lysY
  Element: CCAATGCAATAGAGG... at -285 (score 74.9)
  lysX (LBA0112): Predicted lysine ABC transporter, fusion of binding protein and permease protein
  lysY (LBA0111): Predicted lysine ABC transporter, ATPase component
Operon lysA-dapD-dapL-dapA-dapB-patA-asd
  Element: TAAATCATAGAGGCG... at -260 (score 112)
  lysA (LBA0851): Diaminopimelate decarboxylase (EC 4.1.1.20)
  dapD (LBA0852): 2,3,4,5-tetrahydropyridine-2,6-dicarboxylate N-acetyltransferase (EC 2.3.1.89)
  dapL (LBA0853): N-acetyl-L,L-diaminopimelate deacetylase (EC 3.5.1.47)
  dapA (LBA0854): Dihydrodipicolinate synthase (EC 4.2.1.52)
  dapB (LBA0855): Dihydrodipicolinate reductase (EC 1.3.1.26)
  patA (LBA0856): N-acetyl-L,L-diaminopimelate aminotransferase (EC 2.6.1.-)
  asd (LBA0857): Aspartate-semialdehyde dehydrogenase (EC 1.2.1.11)

Biological process: Lysine biosynthesis
Effector: Lysine
Regulator family: RF00168
Regulog: Lysine - Lactobacillaceae
